Cry2: innate immunity interactions
Curated in InnateDB. Organism: Mus musculus.

- MAPK1 physically interacts with Cry2 (physical interaction). anti tag coimmunoprecipitation, epithelial cell, PMID 15298678